Organism: Homo sapiens

Steps:

Step 1: 2-oxoglutarate + L-alanine ↔ L-glutamate + pyruvate
Reaction: ala + 2-oxoglutarate <=> glt + pyruvate
Takes place in: cytosol
Catalyst: ALT1 (GPT) with cofactor pyridoxal-P | ALT2 (GPT2) (EC 2.6.1.2)
Human liver cytosolic alanine aminotransferase was purified to homogeneity, with a specific activity of 120 units/mg. It catalyzes the reversible transamination between alanine and α-ketoglutarate to form pyruvate and glutamate (PMID 1931970).
Recombinant human alanine aminotransferase expressed in Escherichia coli was assayed for alanine transamination activity in soluble fractions of cell lysates (PMID 11863375).
Evidence (PubMed): 1931970, 11863375

Genes (2): GPT, GPT2

Pathway: alanine biosynthesis II
HumanCyc (Pathway Commons 12) ALANINE-SYN2-PWY

Alanine is an essential component of protein (as L-alanine) and peptidoglycan (as a roughly 3:1 mix of D- and L-alanine). Only about a tenth of total alanine synthesized is incorporated into peptidoglycan. At least two pathways (alanine biosynthesis II, and alanine biosynthesis III) contribute to the synthesis of alanine. The evidence for alanine biosynthesis II comes from the reversibility of a pyruvate/glutamate transamination reaction (PMID 11863375).
Evidence (PubMed): 11863375